MNXR178241: RXN-4262.c

Reaction: NADH + H(+) + campest-5-en-3-one = campesterol + NAD(+)
Mass and charge balanced.
EC numbers: 1.1.1.145 (3beta-hydroxy-Delta(5)-steroid dehydrogenase)

The same reaction in each source database:
- ModelSEED rxn28279 (RXN-4262.c): NAD + Campesterol = NADH + H+ + campest-5-en-3-one
